Reaction catalysed:
- beta-D-ribopyranose = beta-D-ribofuranose
Rhea reactions: beta-D-ribopyranose = beta-D-ribofuranose (RHEA:25432); beta-D-allofuranose = beta-D-allopyranose (RHEA:25609)
Pathways recorded on its proteins:
- Carbohydrate metabolism; D-ribose degradation; D-ribose 5-phosphate from beta-D-ribopyranose (206)
- Carbohydrate metabolism; L-fucose metabolism (1)

Swiss-Prot proteins (207 in 204 organisms):
- Actinobacillus pleuropneumoniae serotype 3 (strain JL03): rbsD (B0BS95)
- Actinobacillus pleuropneumoniae serotype 5b (strain L20): rbsD (A3N2W7)
- Actinobacillus pleuropneumoniae serotype 7 (strain AP76): rbsD (B3H2R4)
- Actinobacillus succinogenes (strain ATCC 55618 / DSM 22257 / CCUG 43843 / 130Z): rbsD (A6VKS7)
- Aeromonas hydrophila subsp. hydrophila (strain ATCC 7966 / DSM 30187 / BCRC 13018 / CCUG 14551 / JCM 1027 / KCTC 2358 / NCIMB 9240 / NCTC 8049): rbsD (A0KKN1)
- Aeromonas salmonicida (strain A449): rbsD (A4SMC0)
- Aliivibrio fischeri (strain ATCC 700601 / ES114) (Vibrio fischeri): rbsD (Q5E4V7)
- Aliivibrio fischeri (strain MJ11) (Vibrio fischeri): rbsD (B5FEJ4)
- Aliivibrio salmonicida (strain LFI1238) (Vibrio salmonicida (strain LFI1238)): rbsD (B6EKH2)
- Bacillus anthracis: rbsD (Q81V37)
- Bacillus anthracis (strain A0248): rbsD (C3P0E9)
- Bacillus anthracis (strain CDC 684 / NRRL 3495): rbsD (C3LG97)
- Bacillus cereus (strain 03BB102): rbsD (C1EXK2)
- Bacillus cereus (strain AH187): rbsD (B7HW89)
- Bacillus cereus (strain AH820): rbsD (B7JQF1)
- Bacillus cereus (strain ATCC 10987 / NRS 248): rbsD (Q73DH8)
- Bacillus cereus (strain ATCC 14579 / DSM 31 / CCUG 7414 / JCM 2152 / NBRC 15305 / NCIMB 9373 / NCTC 2599 / NRRL B-3711): rbsD (Q81HW9)
- Bacillus cereus (strain B4264): rbsD (B7HBU7)
- Bacillus cereus (strain G9842): rbsD (B7IXT0)
- Bacillus cereus (strain Q1): rbsD (B9J4V7)
- Bacillus cereus (strain ZK / E33L): rbsD (Q63FY0)
- Bacillus cytotoxicus (strain DSM 22905 / CIP 110041 / 391-98 / NVH 391-98): rbsD (A7GLA2)
- Bacillus licheniformis (strain ATCC 14580 / DSM 13 / JCM 2505 / CCUG 7422 / NBRC 12200 / NCIMB 9375 / NCTC 10341 / NRRL NRS-1264 / Gibson 46): rbsD (Q65E56)
- Bacillus mycoides (strain KBAB4) (Bacillus weihenstephanensis): rbsD (A9VEU6)
- Bacillus pumilus (strain SAFR-032): rbsD (A8FI51)
- Bacillus subtilis (strain 168): rbsD (P36946)
- Bacillus thuringiensis (strain Al Hakam): rbsD (A0R9V2)
- Bacillus thuringiensis subsp. konkukian (strain 97-27): rbsD (Q6HNE8)
- Bacillus velezensis (strain DSM 23117 / BGSC 10A6 / LMG 26770 / FZB42) (Bacillus amyloliquefaciens subsp. plantarum): rbsD (A7Z9G4)
- Caldanaerobacter subterraneus subsp. tengcongensis (strain DSM 15242 / JCM 11007 / NBRC 100824 / MB4) (Thermoanaerobacter tengcongensis): rbsD (Q8RD44)
- Chloroflexus aggregans (strain MD-66 / DSM 9485): rbsD (B8G635)
- Chromobacterium violaceum (strain ATCC 12472 / DSM 30191 / JCM 1249 / CCUG 213 / NBRC 12614 / NCIMB 9131 / NCTC 9757 / MK): rbsD (Q7NTN5)
- Citrobacter koseri (strain ATCC BAA-895 / CDC 4225-83 / SGSC4696): rbsD (A8ACQ4)
- Clostridium botulinum (strain Alaska E43 / Type E3): rbsD (B2UZT8)
- Clostridium botulinum (strain Eklund 17B / Type B): rbsD (B2TK87)
- Clostridium novyi (strain NT): rbsD (A0Q217)
- Clostridium perfringens (strain 13 / Type A): rbsD (Q8XJX2)
- Clostridium perfringens (strain ATCC 13124 / DSM 756 / JCM 1290 / NCIMB 6125 / NCTC 8237 / Type A): rbsD (Q0TPX4)
- Clostridium perfringens (strain SM101 / Type A): rbsD (Q0SSI9)
- Clostridium tetani (strain Massachusetts / E88): rbsD (Q891M0)
- Coprothermobacter proteolyticus (strain ATCC 35245 / DSM 5265 / OCM 4 / BT): rbsD (B5Y646)
- Corynebacterium glutamicum (strain ATCC 13032 / DSM 20300 / JCM 1318 / BCRC 11384 / CCUG 27702 / LMG 3730 / NBRC 12168 / NCIMB 10025 / NRRL B-2784 / 534): rbsD (Q8NR09)
- Corynebacterium glutamicum (strain R): rbsD (A4QDL6)
- Cronobacter sakazakii (strain ATCC BAA-894) (Enterobacter sakazakii): rbsD (A7MMV4)
- Cutibacterium acnes (strain DSM 16379 / KPA171202) (Propionibacterium acnes): rbsD (Q6ABP6)
- Desulforamulus reducens (strain ATCC BAA-1160 / DSM 100696 / MI-1) (Desulfotomaculum reducens): rbsD (A4J7I2)
- Edwardsiella ictaluri (strain 93-146): rbsD (C5BDG5)
- Enterobacter sp. (strain 638): rbsD (A4WGD9)
- Enterococcus faecalis (strain ATCC 700802 / V583): rbsD (Q82ZT7)
- Escherichia coli (strain 55989 / EAEC): rbsD (B7L894)
- Escherichia coli (strain ATCC 8739 / DSM 1576 / NBRC 3972 / NCIMB 8545 / WDCM 00012 / Crooks): rbsD (B1IWZ0)
- Escherichia coli (strain K12 / DH10B): rbsD (B1X9X5)
- Escherichia coli (strain K12 / MC4100 / BW2952): rbsD (C4ZZ26)
- Escherichia coli (strain K12): fucU (P0AEN8), rbsD (P04982)
- Escherichia coli (strain SE11): rbsD (B6I3Y5)
- Escherichia coli (strain SMS-3-5 / SECEC): rbsD (B1LL75)
- Escherichia coli (strain UTI89 / UPEC): rbsD (Q1R4I4)
- Escherichia coli O127:H6 (strain E2348/69 / EPEC): rbsD (B7UML3)
- Escherichia coli O139:H28 (strain E24377A / ETEC): rbsD (A7ZTV9)
- Escherichia coli O157:H7: rbsD (Q8XAW8)
- Escherichia coli O157:H7 (strain EC4115 / EHEC): rbsD (B5YY06)
- Escherichia coli O17:K52:H18 (strain UMN026 / ExPEC): rbsD (B7NF64)
- Escherichia coli O1:K1 / APEC: rbsD (A1AHS8)
- Escherichia coli O45:K1 (strain S88 / ExPEC): rbsD (B7MGG8)
- Escherichia coli O6:H1 (strain CFT073 / ATCC 700928 / UPEC): rbsD (Q8FBS4)
- Escherichia coli O6:K15:H31 (strain 536 / UPEC): rbsD (Q0TAW1)
- Escherichia coli O7:K1 (strain IAI39 / ExPEC): rbsD (B7NR51)
- Escherichia coli O8 (strain IAI1): rbsD (B7M5A4)
- Escherichia coli O81 (strain ED1a): rbsD (B7N2I7)
- Escherichia coli O9:H4 (strain HS): rbsD (A8A6L1)
- Escherichia fergusonii (strain ATCC 35469 / DSM 13698 / CCUG 18766 / IAM 14443 / JCM 21226 / LMG 7866 / NBRC 102419 / NCTC 12128 / CDC 0568-73): rbsD (B7LK93)
- Exiguobacterium artemiae (strain DSM 17290 / CCUG 55495 / CIP 109462 / JCM 13490 / 255-15) (Exiguobacterium sibiricum): rbsD (B1YL34)
- Exiguobacterium sp. (strain ATCC BAA-1283 / AT1b): rbsD (C4KZD1)
- Geobacillus kaustophilus (strain HTA426): rbsD (Q5KUX2)
- Geobacillus thermodenitrificans (strain NG80-2): rbsD (A4IT64)
- Glaesserella parasuis serovar 5 (strain SH0165) (Haemophilus parasuis): rbsD (B8F777)
- Haemophilus influenzae (strain 86-028NP): rbsD (Q4QN45)
- Haemophilus influenzae (strain ATCC 51907 / DSM 11121 / KW20 / Rd): rbsD (P44734)
- Haemophilus influenzae (strain PittEE): rbsD (A5U9Z0)
- Haemophilus influenzae (strain PittGG): rbsD (A5UH08)
- Halalkalibacterium halodurans (strain ATCC BAA-125 / DSM 18197 / FERM 7344 / JCM 9153 / C-125) (Bacillus halodurans): rbsD (Q9K6K0)
- Heliobacterium modesticaldum (strain ATCC 51547 / Ice1): rbsD (B0TIM6)
- Histophilus somni (strain 129Pt) (Haemophilus somnus): rbsD (Q0I1S1)
- Histophilus somni (strain 2336) (Haemophilus somnus): rbsD (B0UV47)
- Klebsiella pneumoniae subsp. pneumoniae (strain ATCC 700721 / MGH 78578): rbsD (A6TG52)
- Klebsiella variicola (strain 342) (Klebsiella pneumoniae): rbsD (B5XZK8)
- Kosmotoga olearia (strain ATCC BAA-1733 / DSM 21960 / TBF 19.5.1): rbsD (C5CEY9)
- Lacticaseibacillus casei (strain BL23) (Lactobacillus casei): rbsD (B3W789)
- Lacticaseibacillus paracasei (strain ATCC 334 / BCRC 17002 / CCUG 31169 / CIP 107868 / KCTC 3260 / NRRL B-441) (Lactobacillus paracasei): rbsD (Q03CA5)
- Lactiplantibacillus plantarum (strain ATCC BAA-793 / NCIMB 8826 / WCFS1) (Lactobacillus plantarum): rbsD (Q88RZ2)
- Lactobacillus acidophilus (strain ATCC 700396 / NCK56 / N2 / NCFM): rbsD (Q5FJ20)
- Lactobacillus gasseri (strain ATCC 33323 / DSM 20243 / BCRC 14619 / CIP 102991 / JCM 1131 / KCTC 3163 / NCIMB 11718 / NCTC 13722 / AM63): rbsD (Q043F6)
- Lactobacillus johnsonii (strain CNCM I-12250 / La1 / NCC 533): rbsD (Q74J96)
- Lactococcus lactis subsp. cremoris (strain MG1363): rbsD (A2RJD5)
- Lactococcus lactis subsp. cremoris (strain SK11): rbsD (Q02XM8)
- Lactococcus lactis subsp. lactis (strain IL1403) (Streptococcus lactis): rbsD (Q9CF43)
- Laribacter hongkongensis (strain HLHK9): rbsD (C1D8A6)
- Latilactobacillus sakei subsp. sakei (strain 23K) (Lactobacillus sakei subsp. sakei): rbsD (Q38Z79)
- Levilactobacillus brevis (strain ATCC 367 / BCRC 12310 / CIP 105137 / JCM 1170 / LMG 11437 / NCIMB 947 / NCTC 947) (Lactobacillus brevis): rbsD (Q03Q56)
- Limosilactobacillus fermentum (strain NBRC 3956 / LMG 18251) (Lactobacillus fermentum): rbsD (B2GEJ1)
- Limosilactobacillus reuteri (strain DSM 20016) (Lactobacillus reuteri): rbsD (A5VIK0)
- Limosilactobacillus reuteri subsp. reuteri (strain JCM 1112) (Lactobacillus reuteri): rbsD (B2G634)
- Maridesulfovibrio salexigens (strain ATCC 14822 / DSM 2638 / NCIMB 8403 / VKM B-1763) (Desulfovibrio salexigens): rbsD (C6BY79)
- Natranaerobius thermophilus (strain ATCC BAA-1301 / DSM 18059 / JW/NM-WN-LF): rbsD (B2A2D7)
- Oceanobacillus iheyensis (strain DSM 14371 / CIP 107618 / JCM 11309 / KCTC 3954 / HTE831): rbsD (Q8ENB2)
- Oenococcus oeni (strain ATCC BAA-331 / PSU-1): rbsD (Q04DK7)
- Paracidovorax citrulli (strain AAC00-1) (Acidovorax citrulli): rbsD (A1TUV3)
- Pasteurella multocida (strain Pm70): rbsD (Q9CP97)
- Pectobacterium atrosepticum (strain SCRI 1043 / ATCC BAA-672) (Erwinia carotovora subsp. atroseptica): rbsD (Q6DB88)
- Pectobacterium carotovorum subsp. carotovorum (strain PC1): rbsD (C6DJF3)
- Pediococcus pentosaceus (strain ATCC 25745 / CCUG 21536 / LMG 10740 / 183-1w): rbsD (Q03DK3)
- Petrotoga mobilis (strain DSM 10674 / SJ95): rbsD (A9BJQ0)
- Photobacterium profundum (strain SS9): rbsD (Q6LH12)
- Photorhabdus laumondii subsp. laumondii (strain DSM 15139 / CIP 105565 / TT01) (Photorhabdus luminescens subsp. laumondii): rbsD (Q7NA80)
- Proteus mirabilis (strain HI4320): rbsD (B4EU30)
- Pseudomonas entomophila (strain DSM 28517 / CCUG 61470 / CECT 7985 / L48): rbsD (Q1IC21)
- Pseudomonas fluorescens (strain ATCC BAA-477 / NRRL B-23932 / Pf-5): rbsD (Q4KEW9)
- Pseudomonas fluorescens (strain Pf0-1): rbsD (Q3KEY9)
- Pseudomonas fluorescens (strain SBW25): rbsD (C3JZP4)
- Pseudomonas putida (strain ATCC 47054 / DSM 6125 / CFBP 8728 / NCIMB 11950 / KT2440): rbsD (Q88K33)
- Pseudomonas putida (strain ATCC 700007 / DSM 6899 / JCM 31910 / BCRC 17059 / LMG 24140 / F1): rbsD (A5W5E7)
- Pseudomonas putida (strain GB-1): rbsD (B0KKS4)
- Pseudomonas putida (strain W619): rbsD (B1J6T8)
- Pseudomonas savastanoi pv. phaseolicola (strain 1448A / Race 6) (Pseudomonas syringae pv. phaseolicola (strain 1448A / Race 6)): rbsD (Q48JS8)
- Pseudomonas syringae pv. syringae (strain B728a): rbsD (Q4ZUH3)
- Pseudomonas syringae pv. tomato (strain ATCC BAA-871 / DC3000): rbsD (Q883I5)
- Pseudothermotoga lettingae (strain ATCC BAA-301 / DSM 14385 / NBRC 107922 / TMO) (Thermotoga lettingae): rbsD (A8F3M5)
- Psychromonas ingrahamii (strain DSM 17664 / CCUG 51855 / 37): rbsD (A1SRU1)
- Rhodopirellula baltica (strain DSM 10527 / NCIMB 13988 / SH1): rbsD (Q7UU60)
- Rubrobacter xylanophilus (strain DSM 9941 / JCM 11954 / NBRC 16129 / PRD-1): rbsD1 (Q1AXG1), rbsD2 (Q1AUT6)
- Salmonella agona (strain SL483): rbsD (B5EZ14)
- Salmonella arizonae (strain ATCC BAA-731 / CDC346-86 / RSK2980): rbsD (A9MJQ1)
- Salmonella choleraesuis (strain SC-B67): rbsD (Q57HW2)
- Salmonella dublin (strain CT_02021853): rbsD (B5FN51)
- Salmonella enteritidis PT4 (strain P125109): rbsD (B5QVE8)
- Salmonella gallinarum (strain 287/91 / NCTC 13346): rbsD (B5RFU7)
- Salmonella heidelberg (strain SL476): rbsD (B4TAZ0)
- Salmonella newport (strain SL254): rbsD (B4SYE9)
- Salmonella paratyphi A (strain AKU_12601): rbsD (B5BIQ2)
- Salmonella paratyphi A (strain ATCC 9150 / SARB42): rbsD (Q5PJX6)
- Salmonella paratyphi B (strain ATCC BAA-1250 / SPB7): rbsD (A9MXC5)
- Salmonella paratyphi C (strain RKS4594): rbsD (C0Q2P8)
- Salmonella schwarzengrund (strain CVM19633): rbsD (B4TN49)
- Salmonella typhi: rbsD (Q8Z2R3)
- Salmonella typhimurium (strain LT2 / SGSC1412 / ATCC 700720): rbsD (Q8ZKW0)
- Serratia proteamaculans (strain 568): rbsD (A8GLK3)
- Shewanella halifaxensis (strain HAW-EB4): rbsD (B0TS18)
- Shewanella pealeana (strain ATCC 700345 / ANG-SQ1): rbsD (A8GZV5)
- Shigella boydii serotype 18 (strain CDC 3083-94 / BS512): rbsD (B2TU31)
- Shigella boydii serotype 4 (strain Sb227): rbsD (Q31UM5)
- Shigella flexneri: rbsD (Q83PJ1)
- Shigella flexneri serotype 5b (strain 8401): rbsD (Q0SYV0)
- Shigella sonnei (strain Ss046): rbsD (Q3YVK9)
- Shouchella clausii (strain KSM-K16) (Alkalihalobacillus clausii): rbsD (Q5WC30)
- Staphylococcus aureus (strain COL): rbsD (Q5HJA7)
- Staphylococcus aureus (strain JH1): rbsD (A6TY54)
- Staphylococcus aureus (strain JH9): rbsD (A5IPD8)
- Staphylococcus aureus (strain MRSA252): rbsD (Q6GK42)
- Staphylococcus aureus (strain MSSA476): rbsD (Q6GCK3)
- Staphylococcus aureus (strain MW2): rbsD (Q7A1V6)
- Staphylococcus aureus (strain Mu3 / ATCC 700698): rbsD (A7WXT5)
- Staphylococcus aureus (strain Mu50 / ATCC 700699): rbsD (Q99WV6)
- Staphylococcus aureus (strain N315): rbsD (Q7A7T6)
- Staphylococcus aureus (strain NCTC 8325 / PS 47): rbsD (Q2G1A5)
- Staphylococcus aureus (strain Newman): rbsD (A6QDP3)
- Staphylococcus aureus (strain USA300 / TCH1516): rbsD (A8Z0N3)
- Staphylococcus aureus (strain USA300): rbsD (Q2FK01)
- Staphylococcus aureus (strain bovine RF122 / ET3-1): rbsD (Q2YVA4)
- Staphylococcus carnosus (strain TM300): rbsD (B9DIF1)
- Staphylococcus epidermidis (strain ATCC 12228 / FDA PCI 1200): rbsD (Q8CN17)
- Staphylococcus epidermidis (strain ATCC 35984 / DSM 28319 / BCRC 17069 / CCUG 31568 / BM 3577 / RP62A): rbsD (Q5HL86)
- Staphylococcus haemolyticus (strain JCSC1435): rbsD (Q4LA40)
- Staphylococcus saprophyticus subsp. saprophyticus (strain ATCC 15305 / DSM 20229 / NCIMB 8711 / NCTC 7292 / S-41): rbsD (Q49XF7)
- Streptococcus agalactiae serotype III (strain NEM316): rbsD (Q8E7N8)
- Streptococcus agalactiae serotype Ia (strain ATCC 27591 / A909 / CDC SS700): rbsD (Q3K3R1)
- Streptococcus agalactiae serotype V (strain ATCC BAA-611 / 2603 V/R): rbsD (Q8E280)
- Streptococcus uberis (strain ATCC BAA-854 / 0140J): rbsD (B9DUX3)
- Streptomyces avermitilis (strain ATCC 31267 / DSM 46492 / JCM 5070 / NBRC 14893 / NCIMB 12804 / NRRL 8165 / MA-4680): rbsD (Q82CM8)
- Streptomyces coelicolor (strain ATCC BAA-471 / A3(2) / M145): rbsD (Q9RDH8)
- Streptomyces griseus subsp. griseus (strain JCM 4626 / CBS 651.72 / NBRC 13350 / KCC S-0626 / ISP 5235): rbsD1 (B1VNF2), rbsD2 (B1VU78)
- Symbiobacterium thermophilum (strain DSM 24528 / JCM 14929 / IAM 14863 / T): rbsD (Q67RD6)
- Thermoanaerobacter pseudethanolicus (strain ATCC 33223 / 39E) (Clostridium thermohydrosulfuricum): rbsD (B0KDE7)
- Thermoanaerobacter sp. (strain X514): rbsD (B0K1M3)
- Thermosipho africanus (strain TCF52B): rbsD (B7IGD0)
- Thermotoga maritima (strain ATCC 43589 / DSM 3109 / JCM 10099 / NBRC 100826 / MSB8): rbsD (Q9X054)
- Thermotoga neapolitana (strain ATCC 49049 / DSM 4359 / NBRC 107923 / NS-E): rbsD (B9KA10)
- Thermotoga petrophila (strain ATCC BAA-488 / DSM 13995 / JCM 10881 / RKU-1): rbsD (A5INL8)
- Variovorax paradoxus (strain S110): rbsD (C5CL95)
- Vibrio campbellii (strain ATCC BAA-1116): rbsD (A7N2S3)
- Vibrio cholerae serotype O1 (strain ATCC 39315 / El Tor Inaba N16961): rbsD (Q9KN38)
- Vibrio cholerae serotype O1 (strain ATCC 39541 / Classical Ogawa 395 / O395): rbsD (A5F1C1)
- Vibrio parahaemolyticus serotype O3:K6 (strain RIMD 2210633): rbsD (Q87H78)
- Vibrio vulnificus (strain CMCP6): rbsD (Q8D7T8)
- Vibrio vulnificus (strain YJ016): rbsD (Q7MEV2)
- Yersinia enterocolitica serotype O:8 / biotype 1B (strain NCTC 13174 / 8081): rbsD (A1JHR8)
- Yersinia pestis: rbsD (Q7CLE5)
- Yersinia pestis (strain Pestoides F): rbsD (A4TSH7)
- Yersinia pestis bv. Antiqua (strain Angola): rbsD (A9QYG7)
- Yersinia pestis bv. Antiqua (strain Antiqua): rbsD (Q1CC43)
- Yersinia pestis bv. Antiqua (strain Nepal516): rbsD (Q1CNU0)
- Yersinia pseudotuberculosis serotype I (strain IP32953): rbsD (Q66GH4)
- Yersinia pseudotuberculosis serotype IB (strain PB1/+): rbsD (B2K7I5)
- Yersinia pseudotuberculosis serotype O:1b (strain IP 31758): rbsD (A7FCN3)
- Yersinia pseudotuberculosis serotype O:3 (strain YPIII): rbsD (B1JR25)

This is EC 5.4.99.62, D-ribose pyranase.
Class: Isomerases (EC 5.-.-.-) > Intramolecular transferases (EC 5.4.-.-) > Transferring other groups (EC 5.4.99.-)
Comments:
- The enzyme also catalyzes the conversion between beta-allofuranose and beta-allopyranose.
- Formerly EC 5.5.1.n1.
